aconitate hydratase 2 / 2-methylisocitrate dehydratase
KEGG ortholog K01682
Symbol: acnB
EC: 4.2.1.3, 4.2.1.99

Reactions catalysed
- Citrate <=> Isocitrate (R01324)
- Citrate <=> cis-Aconitate + H2O (R01325)
- Isocitrate <=> cis-Aconitate + H2O (R01900)
- (2S,3R)-3-Hydroxybutane-1,2,3-tricarboxylate <=> (Z)-But-2-ene-1,2,3-tricarboxylate + H2O (R04425)

Pathways
- Citrate cycle (TCA cycle) (map00020)
- Glyoxylate and dicarboxylate metabolism (map00630)
- Propanoate metabolism (map00640)
- Carbon fixation pathways in prokaryotes (map00720)
- Metabolic pathways (map01100)
- Biosynthesis of secondary metabolites (map01110)
- Microbial metabolism in diverse environments (map01120)
- Carbon metabolism (map01200)
- 2-Oxocarboxylic acid metabolism (map01210)
- Biosynthesis of amino acids (map01230)

Modules
- Citrate cycle (TCA cycle, Krebs cycle) (M00009)
- Citrate cycle, first carbon oxidation, oxaloacetate => 2-oxoglutarate (M00010)
- Glyoxylate cycle (M00012)
- Reductive citrate cycle (Arnon-Buchanan cycle) (M00173)
- Methylcitrate cycle (M00982)

Functional classification
- Enzymes > 4. Lyases > 4.2  Carbon-oxygen lyases > 4.2.1  Hydro-lyases > 4.2.1.3  aconitate hydratase
- Enzymes > 4. Lyases > 4.2  Carbon-oxygen lyases > 4.2.1  Hydro-lyases > 4.2.1.99  2-methylisocitrate dehydratase
- Enzymes of 2-oxocarboxylic acid metabolism [br01601.html] > 2-Oxoacid chain elongation

Genes in model organisms
- Escherichia coli K-12 MG1655: acnB
- Pseudomonas aeruginosa PAO1: acnB
- Synechocystis sp. PCC 6803: slr0665

Cross-references
- COG: COG1049
- GO: 0003994 0047456

References
- Brock M et al. Oxidation of propionate to pyruvate in Escherichia coli. Involvement of methylcitrate dehydratase and aconitase. Eur J Biochem 269:6184-94 (2002) doi:10.1046/j.1432-1033.2002.03336.x
- Horswill AR and Escalante-Semerena JC. In vitro conversion of propionate to pyruvate by Salmonella enterica enzymes: 2-methylcitrate dehydratase (PrpD) and aconitase Enzymes catalyze the conversion of 2-methylcitrate to 2-methylisocitrate. Biochemistry 40:4703-13 (2001) doi:10.1021/bi015503b
